AKG transport in Acinetobacter baumannii AYE
Subsystem of iCN718, a genome-scale metabolic model of Acinetobacter baumannii AYE. It holds 1 reaction and 1 gene.

1. 2 oxoglutarate reversible transport via symport
   2-Oxoglutarate [extracellular space] + H+ [extracellular space] -> 2-Oxoglutarate [cytosol] + H+ [cytosol]
   Genes: ABAYE_RS04615